Biosynthetic pathway of steroid sulfates
Adrenocorticotropin Acutely Regulates Pregnenolone Sulfate Production by the Human Adrenal In Vivo and In Vitro. Juilee Rege, et al. J Clin Endocrinol Metab. 2018 Jan;103(1):320-327. PMC5761485, Figure 1

Biosynthetic pathway of steroid sulfates. SULT2A1 is required for the synthesis of the Δ5-steroid sulfates, PregS, 17OHPregS, DHEAS, and AdiolS. CYB5A, cytochrome b5 type A; CYP11A1, cytochrome P450 cholesterol side-chain cleavage; CYP17A1, 17α-hydroxylase/17,20-lyase; HSD17B5, 17β-hydroxysteroid dehydrogenase type 5; HSD3B2, 3β-hydroxysteroid dehydrogenase type 2; StAR, steroidogenic acute regulatory protein.

Candidate Homo sapiens genes, from OCR of the figure and alias matching: STAR, CYP11A1, CYP17A1, CYB5A, HSD3B2
